The 4 TMS Amastin (Amastin) Family (TC 1.H.3)

Transporter Classification Database family. Class 1: Channels/Pores; subclass 1.H: Paracellular Channels. 35 transport systems.

1.H.3.1.1  Amastin of 174 aas and 4 TMSs in a 1 + 3 TMS arrangement as is typical of members of the Amastin family (Slathia and Sharma 2018).
Example: Amastin of Trypanosoma cruzi
Protein: Q4DDC5 - Amastin, putative - Trypanosoma cruzi (strain CL Brener) - 4 TMS

1.H.3.1.2  Amastin-like protein of 456 aas and 4 C-terminal TMSs in a 1 + 3 TMS arrangement.
Example: Amastin of Trypanosoma brucei
Protein: Tb11.01.0100 (Q384H3) - Amastin-like protein - Trypanosoma brucei brucei (strain 927/4 GUTat10.1) - 4 TMS

1.H.3.1.3  Amastin-like protein of 221 aas and 4 TMSs in a 1 + 3 TMS arrangement.
Example: Amastin-like protein of Leishmania braziliensis
Protein: A4H5G6 - Amastin-like protein - Leishmania braziliensis - 5 TMS

1.H.3.1.4  Large amastin-like protein of 461 aas and 10 TMSs in a 2 + 1 + 4 + 3 TMS arrangement. This protein may have 2 N-terminal TMSs followed by two 4-TMS Amastin-like domains. The last 4 TMSs show the greatest sequence similarity with shorter amastins.
Example: Large mmastin-like protein of Trypanosoma cruzi
Protein: XP_809365.1 - hypothetical protein - Trypanosoma cruzi strain CL Brener - 9 TMS

1.H.3.1.5  Putative amastin-like surface protein of 262 aas and 5 or 6 TMSs in a 2 + 3 or 3 + 3 TMS arrangement, respectively.
Example: Amastin-like protein of Leishmania major
Protein: LMJF_34_1080 (Q4Q397) - Putative amastin-like surface protein - Leishmania major - 6 TMS

1.H.3.1.6  Amastin-like protein of 203 aas and 4 TMSs in a 1 + 2 + 1 TMS arrangement.
Example: Amastin-like protein of Leishmania braziliensis
Protein: A4I9R7 - Putative amastin-like surface protein - Leishmania infantum - 5 TMS

1.H.3.1.7  Uncharacterized protein of 331 aas and 7 TMSs in a 2 + 2 + 2 + 1 TMS arrangement.
Example: UP of Angomonas deanei
Protein: EPY43125.1 - hypothetical protein AGDE_00798 - Angomonas deanei - 7 TMS

1.H.3.1.8  Amastin-like protein of 380 aas and 8 TMSs in a 1 + 4 + 3 TMS arrangement, possibly with two tandem amastin-like domains.
Example: Internally duplicated amastin domains in Bodo saltans
Protein: CUG85860.1 - amastin, putative - Bodo saltans - 8 TMS

1.H.3.1.9  Putative amastin protein of 431 aas and 9 TMSs in a 2 + 2 + 2 + 2 + 1 TMS arrangement.
Example: Amastin-like protein of Phytomonas sp.
Protein: CCW65798.1 - unnamed protein product - Phytomonas sp. isolate EM1 - 9 TMS

1.H.3.1.10  Uncharacterized protein of 270 aas and 4 distant TMSs in an apparent 2 + 2 TMS arrangement.
Example: UP of Strigomonas culicis
Protein: EPY25617.1 - hypothetical protein STCU_06626 - Strigomonas culicis - 4 TMS

1.H.3.1.11  Uncharacterized protein of 199 aas and 4 TMSs in a 21 + 3 TMS arrangement.
Example: UP of Leishmania guyanensis
Protein: CCM20003.1 - hypothetical protein, unknown function - Leishmania guyanensis - 4 TMS

1.H.3.1.12  g-amastin of 216 aas and 4 TMSs in a 1 + 2 + 1 arrangement.
Example: g-Amastin of Crithidia sp.
Protein: ACS87844.1 - g-amastin - Crithidia sp. ATCC 30255 - 4 TMS

1.H.3.1.13  Amastin-like protein of 250 aas and 4 TMSs in a 1 _ 2 + 1 TMS arrangement.
Example: Amastin-like surface protein of Angomonas deanei
Protein: EPY15693.1 - amastin-like surface protein - Angomonas deanei - 4 TMS

1.H.3.1.14  Amastin-like protein of 249 aas and 4 TMSs in a 1 + 2 + 1 TMS arrangement.
Example: Amastin protein of Leptomonas pyrrhocoris
Protein: XP_015658486 - XP_015658486.1 putative amastin - Leptomonas pyrrhocoris - 4 TMS

1.H.3.1.15  Uncharacterized protein of 190 aas and 4 TMSs
Example: UP of Trypanosoma conorhini
Protein: XP_029226512.1 - uncharacterized protein Tco025E_06487 - Trypanosoma conorhini - 4 TMS

1.H.3.1.16  Uncharacterized protein of 194 aas and 4 TMSs in a 1 + 3 TMS arrangement.
Example: UP of Saitozyma podzolica
Protein: RSH92550.1 - hypothetical protein EHS25_007994 - Saitozyma podzolica - 4 TMS

1.H.3.1.17  Uncharacterized protein of 490 aas and 8 TMSs in a 1 + 3 + 1_ 2 + 1 TMS arrangement. This protein belongs to the Pfam family, PF02681 and the PAP2 (CL0525) clan.
Example: UP of Leishmania major
Protein: LMJF_10_0220 (Q4QHJ4) - Uncharacterized protein - Leishmania major - 8 TMS

1.H.3.1.18  Amastin protein, TryB2, of 299 aas with a hydrophilic N-terminal domain followed by a 4 TMS .domain.
Example: Amastin of Trypanosoma brucei brucei
Substrates: molecule
Protein: Tb11.01.0110 (Q384H4) - Amastin - Trypanosoma brucei brucei (strain 927/4 GUTat10.1) - 4 TMS

1.H.3.1.19  Amastin protein of 183 aas and 4 TMSs.
Example: Amastin of Leishmania donovani
Substrates: molecule
Protein: A5XDA6 - Amastin - Leishmania donovani - 3 TMS

1.H.3.2.1  Uncharacterized pali-domain containing protein of 523 aas and 4 TMSs at the N-terminus of the protein in a 1 + 3 TMS arrangement with a long C-terminal hydrophilic domain.
Example: UP of Suhomyces tanzawaensis
Protein: XP_020063232.1 - pali-domain-containing protein - Suhomyces tanzawaensis NRRL Y-17324 - 4 TMS

1.H.3.2.2  Uncharacterized protein of 580 aas and 4 TMSs in a 1 + 3 arrangement with a long C-terminal hydrophilic domain.
Example: UP of Candida parapsilosis
Protein: CCE43548.1 - hypothetical protein CPAR2_211920 - Candida parapsilosis - 5 TMS

1.H.3.2.3  Uncharacterized protein of 553 aas and 4 TMSs in a 1 + 3 TMs arrangement followed by a long hydrophilic domain.
Example: UP of Clavispora lusitaniae
Protein: OVF08426.1 - hypothetical protein A9F13_08g01243 - Clavispora lusitaniae - 5 TMS

1.H.3.2.4  Putative pH signal transduction protein PalI of 561 aas and 4 N-terminal TMSs in a 1 + 3 TMS arrangement followed by a large hydrophilic domain.
Example: PalI protein of Aspergillus flavus
Protein: XP_002384136.1 - pH signal transduction protein PalI, putative - Aspergillus flavus NRRL3357 - 4 TMS

1.H.3.2.5  Uncharacterized protein of 231 aas and 4 TMSs in a 1 + 3 TMS arrangement.
Example: UP of Venustampulla echinocandica
Protein: RDL40351.1 - hypothetical protein BP5553_00330 - Venustampulla echinocandica - 4 TMS

1.H.3.2.6  Uncharacterized protein of 309 aas and 4 TMSs in a 1 + 3 TMs arrangement with a C-terminal hydrophilic domain.
Example: UP of Komagataella pastoris
Protein: ANZ75191.1 - BA75_02290T0 - Komagataella pastoris - 4 TMS

1.H.3.2.7  Tos7p of 515 aas and 4 N-terminal TMSs in a 1 + 3 TMS arrangement. Tos7 contributes to cell surface-related functions probably as an auxiliary component of the MCC/eisosome complex that interacts with and regulates the secretory pathway (Zhu et al. 2020).
Example: Tos7 of Saccharomyces cerevisiae (baker's yeast)
Protein: GAX67971.1 - hypothetical protein SCKG_1072 - Saccharomyces cerevisiae - 4 TMS

1.H.3.3.1  Uncharacterized protein of 367 aas and 4 TMSs in a 1 + 3 TMS arrangement.
Example: UP of Monosiga brevicollis
Protein: XP_001747030.1 - hypothetical protein - Monosiga brevicollis MX1 - 4 TMS

1.H.3.3.2  Uncharacterized protein of 597 aas and 4 N-terminal TMSs in a 1 + 3 TMS arrangement followed by a large hydrophilic domain that shows extensive sequence similarity with 1.W.6.4.1.
Example: UP of Monosiga brevicollis
Protein: XP_001747976.1 - hypothetical protein - Monosiga brevicollis MX1 - 5 TMS

1.H.3.3.3  Uncharacterized protein of 262 aas and either 4 or 6 TMSs in a 1 + 3 or 3 + 3 TMS arrangement, respectively.
Example: UP of Salpingoeca rosetta
Protein: XP_004993488.1 - hypothetical protein PTSG_05621 - Salpingoeca rosetta - 6 TMS

1.H.3.3.4  Uncharacterized protein of 179 aas and 4 TMSs in a 1 + 2 + 1 TMS arrangement.
Example: UP of Ancylostoma ceylanicum
Protein: EPB80208.1 - hypothetical protein ANCCEY_00763 - Ancylostoma ceylanicum - 4 TMS

1.H.3.3.5  Uncharacterized protein of 195 aas and 4 TMSs in a 1 + 2 + 1 TMS arrangement.
Example: UP of Steinernema carpocapsae
Protein: TMS35833.1 - hypothetical protein L596_003143 - Steinernema carpocapsae - 4 TMS

1.H.3.3.6  Unharacterized protein of 209 aas and 4 TMSs in a 1 + 3 TMS arrangement.
Example: UP of Caenorhabditis brenneri
Protein: EGT43179.1 - hypothetical protein CAEBREN_12274 - Caenorhabditis brenneri - 4 TMS

1.H.3.4.1  Uncharacterized protein of 251 aas and 4 TMSs in a 1 + 3 TMS arrangement
Example: UP of Leptomonas pyrrhocoris
Protein: XP_015663846.1 - hypothetical protein ABB37_01716 - Leptomonas pyrrhocoris - 4 TMS

1.H.3.4.2  Uncharacterized protein of 227 aas and 4 or 5 TMSs in a 1 + 2 + 1 or 1 + 3 + 1 TMS arrangement.
Example: UP of Trypanosoma theileri
Protein: XP_028883749.1 - uncharacterized protein TM35_000112170 - Trypanosoma theileri - 5 TMS

1.H.3.4.3  Uncharacterized protein of 221 aas and 4 TMSs in a 1 + 3 TMS arrangement.
Example: UP of Trypanosoma equiperdum
Protein: SCU69693.1 - hypothetical protein, conserved - Trypanosoma equiperdum - 4 TMS